NFKBIE: pathway-derived functional interactions
Reactome functional interaction network. Organism: Homo sapiens.

- NFKBIE is acted on by [catalysis] ADRM1, CHUK, IKBKB, IKBKG, PSMA1, PSMA2, PSMA3, PSMA4, PSMA5, PSMA6, PSMA7, PSMB1, PSMB2, PSMB3, PSMB4, PSMB5, PSMB6, PSMB7, PSMC1, PSMC2, PSMC3, PSMC4, PSMC5, PSMC6, PSMD1, PSMD11, PSMD12, PSMD13, PSMD14, PSMD2, PSMD3, PSMD6, PSMD7, PSMD8, SEM1.
- NFKBIE is functionally linked, without direction, to [same complex, shared input] BTRC, CUL1, FBXW11, SKP1.
- NFKBIE is functionally linked, without direction, to [same complex] NFKB1, REL, RELA.
- NFKBIE is functionally linked, without direction, to [shared input] RPS27A, UBA52, UBB, UBC.